Curated chemical-gene interactions, Comparative Toxicogenomics Database
Organism: Luidia clathrata

The compound results in increased expression of protein:
- CYP1A (PMID 16055170)

Compound: 2,4,5,2',4',5'-hexachlorobiphenyl (MeSH C014024)
